POLE (DNA polymerase epsilon, catalytic subunit)
Homo sapiens, PhosphoSitePlus regulatory sites

Protein type: DNA repair, damage; DNA replication; EC 2.7.7.7; Nucleotide Metabolism - purine; Nucleotide Metabolism - pyrimidine; Transferase
UniProt: Q07864

Modified sites with a known effect (1):
- S1940 phosphorylation: IHCGLQDsQKAGGAE | function: molecular association, regulation | protein binding: MMS19 (induced) | PMID 27235625
